MNXR112395: neomycin-C 5'''-epimerase

Reaction: neomycin C = neomycin B
Mass and charge balanced.
Compounds:
- neomycin C (MNXM12448; chebi:65077), C23H52N6O13, charge 6, SMILES [NH3+]C[C@H]1O[C@H](O[C@H]2[C@H](O[C@@H]3O[C@H](CO)[C@@H](O[C@H]4O[C@H](C[NH3+])[C@@H](O)[C@H](O)[C@H]4[NH3+])[C@H]3O)[C@@H](O)[C@H]([NH3+])C[C@@H]2[NH3+])[C@H]([NH3+])[C@@H](O)[C@@H]1O
- neomycin B (MNXM95425; chebi:87835), C23H52N6O13, charge 6, SMILES [NH3+]C[C@@H]1O[C@H](O[C@H]2[C@@H](O)[C@H](O[C@@H]3[C@@H](O)[C@H]([NH3+])C[C@H]([NH3+])[C@H]3O[C@H]3O[C@H](C[NH3+])[C@@H](O)[C@H](O)[C@H]3[NH3+])O[C@@H]2CO)[C@H]([NH3+])[C@@H](O)[C@@H]1O
EC numbers: 5.1.3; 5.1.3.-

The same reaction in each source database:
- KEGG R08904 (neomycin-C 5'''-epimerase): Neomycin C <=> Neomycin B
- MetaCyc RXN-13205: neomycin C => neomycin B
- ModelSEED rxn15858 (R08904): Neomycin C = Neomycin B
